Target: IMPA1
Organism: Homo sapiens
Identifier: P29218
Protein name: Inositol monophosphatase 1

Regulation collected from pathway and interaction resources:
CALB1 (Calbindin) activates IMPA1 [HPRD, Wang; PMID 12176979]
hsa-miR-34a targets the mRNA of IMPA1 [miRTarBase; PMID 22301190]
Binding partners, no direction known: IMPA1 [HINT, HPRD, HuRI, IntAct; PMID 1332026, 1377913, 23027737, 30289407, 33006574, 36762717, 8068620, 8068621, 16189514, 19447967, 21516116, 25416956]; IMPA2 [HINT, HuRI, IntAct; PMID 35271311, 25416956]

Intercellular roles and location: intracellular, receptor